Text mining of the figure suggests these Homo sapiens genes: LRRFIP2, FLI1, LRRFIP1, EIF2AK2, HDAC6, MAVS, POLR3A, PTPN22, IFIH1, NOD2, PTPN2, DHX58, RIPK2, NLRP1, NLRP3, CHUK, PYCARD, CASP1, POP1, MEFV, BECN1, TBK1, IRF3, CARD18, IRF7, FOXO3, SQSTM1, SIRT2, PTPRC, TYK2, IL1B, IL16

Caption: Inflammasome regulatory network. The depicted genes carried variants with MAF and CADD scores falling within the outer dotted region in Fig. ; panel-C. Genes carrying the selected variants (inner dotted region in Fig. ; panel-C) are bolded in red. Numbers next to the gene names represent the number of MS enriched variants. Black, green and red arrows represent general pathways and stimulatory/inhibitory effects, respectively. Genes stacked together or connected with black lines form complexes or have confirmed protein-protein interactions (in the majority of cases via the CARD protein domain). Genes written with red have already been associated with MS. The genes are organized in five groups: Interferon response, RNA polymerase 3 and rig-like receptors (RLRs), main inflammasome genes, other genes (regulating inflammasome activity by sequestration or phosphorylation), and the NOD2/RIPK2 complex integrating the latter three and inducing the autophagy pathway. EBV – Epstein-Barr virus, PAMP/DAMP – Pathogen/Damage-associated molecular patterns, ROS – Reactive oxygen species, HERV – Human endogenous retroviruses, ISGs – Interferon-stimulated genes, IFNAR – Interferon receptor.
Paper: Multiple Sclerosis patients carry an increased burden of exceedingly rare genetic variants in the inflammasome regulatory genes. Lovro Vidmar, et al. Sci Rep. 2019;9:9171. PMC6591387, Figure 2
Pathway figure: Inflammasome regulatory network
